ZNF695: pathway-derived functional interactions
Reactome functional interaction network. Organism: Homo sapiens.

- ZNF695 is acted on by [expression control] NFYB.